Candidate Homo sapiens genes, from OCR of the figure and alias matching: RIPK1, RIPK3, HMGB1, MLKL

Caption: Schematic diagram of the pathogenesis of necroptosis-driven osteoarthritis. This figure outlines the role of necroptosis in OA from four aspects: oxidative stress, inflammatory response, matrix degradation, and therapeutic targets. (A) Oxidative stress and the necroptosis cycle. After RIPK1 activation, ROS is produced via TNF-α signaling and NADPH oxidase activity. ROS further activates NF-κB and promotes the release of inflammatory factors, forming a positive feedback loop of “RIPK1–ROS–NF-κB–TNF-α,” thereby exacerbating chondrocyte necroptosis. (B) Inflammatory response and necroptosis. Necroptotic chondrocytes release DAMPs such as HMGB1 and mitochondrial DNA, activating TLRs and TNFR1 on immune cells. This activation triggers NF-κB-mediated production of inflammatory factors such as TNF-α and IL-1β, further promoting RIPK1/RIPK3/MLKL signaling activation. (C) Degradation of the ECM. NF-κB activation upregulates the expression of matrix-degrading enzymes such as MMP-13 and ADAMTS, leading to the continuous breakdown of type II collagen fibers and proteoglycans such as aggrecan, resulting in the destruction of the cartilage ECM. (D) Impaired repair mechanisms and therapeutic targets. Continuous necroptosis not only inhibits cartilage regeneration but also provides potential targets for novel interventions. These include RIPK1 pathway inhibitors (e.g., AZ-628) and drug delivery via magnetic nanoparticles. Both approaches may block the vicious cycle of necroptosis–inflammation–matrix degradation
Paper: Focus on necroptosis: its role in the pathogenesis and therapeutic potential of osteoarthritis. Yuhong Ouyang, et al. Front Immunol. 2026 Mar 30;17(NA). PMC13071503, F2
Pathway figure: Pathogenesis of necroptosis-driven osteoarthritis
